AZD8848
Macaca fascicularis, Comparative Toxicogenomics Database, MeSH C000609563

AZD8848 results in increased secretion of protein:
- CCL2, CCL5, CRP, HP, IL1RN, IL6 (PMID 29122671)

AZD8848 results in increased expression of mRNA:
- CXCL10, IFNG, IL6, OAS1, TNF (PMID 29122671)

AZD8848 results in decreased secretion of protein:
- ALB (PMID 29122671)

AZD8848 results in increased activity of protein:
- TLR7 (PMID 29122671)

Effects on cell and tissue processes:
- AZD8848 results in increased activation of immune response, in Lung (PMID 29122671)
- [AZD8848 results in increased activation of immune response] which results in increased secretion of Neopterin, in Lung (PMID 29122671)
